Category: spliceosomal complex I
Organism: Homo sapiens
Source: HumanCellMap, localization

Members (27):
1. AAR2, AQR, BAG2, BCAS2, CD2BP2, CDC40, DDX23, DNAAF10, EAPP, EFTUD2, NCDN, NUDC, PIH1D1, PLRG1, PPIL1, PRPF19, PRPF6, RPAP3, RPL15, RUVBL2, SNRNP200, SNRNP40, SNRPB, SNRPD1, SNRPD2, SNRPG, TSSC4